Reaction: Reduced ferredoxin + Biliverdin <-> Oxidized ferredoxin + (3Z)-Phycocyanobilin (SABIO-RK)